Rhamnose
Rattus norvegicus, Comparative Toxicogenomics Database, MeSH D012210

Interactions in context:
- Rhamnose inhibits the reaction [Cyclic AMP results in increased activity of OAT protein] (PMID 2827574)

Effects on cell and tissue processes:
- [Cisplatin affects carbohydrate metabolic process] which results in increased abundance of Rhamnose, in Serum (PMID 39182635)
